# Pulmonary Thromboembolisms
Organism: Homo sapiens
Source: DisGeNet, disease

Members (12):
- CAT, DAB2IP, EPO, FGA, KLKB1, MERTK, MTHFR, PLAT, PLAU, TBXA2R, THBD, XDH